Amyloid-beta protein 40/42 oligomeric complex
Organism: Homo sapiens
Complex Portal accession: CPX-1120
Also called: fibrillar amyloid-beta oligomer; Annular protofibril complex; Amyloid-beta fibrils; beta-amyloid protein 40/42 heterooligomer; beta-amyloid protein 40/42 complex; beta-amyloid-40/42 complex; beta amyloid protein 40/42 complex; amyloid-beta-40/42 complex; amyloid beta protein 40/42 complex; amyloid-beta protein 40/42 heterooligomer; amyloid-beta-40/42 heterooligomer; amyloid beta protein 40/42 heterooligomer; beta-amyloid-40/42 heterooligomer; beta amyloid protein 40/42 heterooligomer; Abeta protein 40/42 complex; Type 1 amyloid-beta oligomer; ADDL complex; pre-fibrillar amyloid-beta oligomer; prefibrillar amyloid-beta oligomer; Type 2 amyloid-beta oligomer
Assembly: Heterooligomer

Protein complex involved in modulation of signaling and synaptic function in the brain, predominantly in the cerebral cortex and hippocampus. May have a role in depressing synaptic activity thus preventing excitotoxicity. Influences synaptic plasticity through various receptors, including NMDAR, mGluR and alpha7 nicotinic acetylcholine receptors (CPX-236). Mediates dendritic spine loss leading to decreased synapse density, inhibition of long-term potentiation (LTP), enhancement of long-term depression (LTD), excessive calcium influx, mitochondrial impairment, endoplasmic reticulum stress and activation of apoptotic processes. May bind plasma membrane lipids affecting their stability and leading to cytotoxicity. May affect metal ion homeostasis by chelating synaptic copper, zinc or iron ions. Oligomers of protein 42 only may have positive neurogenetic effects by activating synaptic protein kinases. Mostly found in the extracellular space with a small proportion occurring as membrane-bound species. Dimers (CPX-1062) and oligomers of soluble amyloid-beta peptides are the main pathogenic species linked to Alzheimer's disease. Cellular prion protein (PrPC/PRNP, P04156) binds amyloid-beta oligomers mediating their synaptic dysfunction. Insoluble fibrils and plaques form during the latter stages of the disease. Chaperones, such as alphaB-crystallins or clusterin (P10909), bind to misfolded oligomeric species and form long-lived complexes, thereby preventing both their further growth into fibrils and their dissociation into synaptotoxic dimers. Amyloid-beta peptide may act as transcription factor for its own precursor protein APP and its cleavage enzyme BACE1 (P56817) initiating a positive feedback mechanism that ultimately leads to amyloidogenesis and Alzheimer's disease.

Properties: Many forms of amyloid-beta oligomers exist in a dynamic equilibrium: from low-n amyloid-beta oligomer complexes such as dimers and trimers to high-n amyloid-beta oligomer complexes, such as pre-fibrilar and fibrilar oligomers to inactive fibrils. Pre-fibrilar oligomers form random coils and beta-turns and fibrils and oligomeric fibrils form anti-parallel beta-sheets. The oligomers are inherently thermodynamically more stable than the dimers.

Gene Ontology: metal ion binding (GO:0046872); amyloid-beta complex (GO:0106003); extracellular space (GO:0005615); plasma membrane (GO:0005886); negative regulation of dendritic spine maintenance (GO:1902951); negative regulation of long-term synaptic potentiation (GO:1900272); positive regulation of long term synaptic depression (GO:1900454); regulation of MAPK cascade (GO:0043408); positive regulation of neuron differentiation (GO:0045666)

Components:
- APP processed chain (Amyloid-beta precursor protein, UniProt P05067-PRO_0000000092)
- APP processed chain (Amyloid-beta precursor protein, UniProt P05067-PRO_0000000093)

Disease: Alzheimers disease [MONDO:0004975]: a progressive, neurodegenerative disease characterized by loss of function and death of nerve cells in several areas of the brain leading to loss of cognitive function such as memory and language, starting in late middle age or in old age. Marked histologically by the degeneration of brain neurons especially in the cerebral cortex and by the presence of neurofibrillary tangles and plaques containing beta-amyloid.
PDB structures: 2mgt
Evidence: biological system reconstruction evidence based on paralogy evidence used in manual assertion (ECO:0005546)
References: PMID 23106396, PMID 26719327, PMID 26898943, PMID 15190117, PMID 18568035, PMID 28197076, PMID 21593310, PMID 22820466, PMID 19242475, PMID 18216187